Organism: Mus musculus
Source: CORUM 5.0

Subunits:
1. Piwil2
2. Tdrd1
3. Tdrd12

Complex: Mili-Tdrd1-Tdrd12 complex